Pathway figure: Mst1-FoxO Signaling Protects Naïve T Lymphocytes from Cellular Oxidative Stress in Mice
Paper: Mst1-FoxO Signaling Protects Naïve T Lymphocytes from Cellular Oxidative Stress in Mice. Juhyun Choi, et al. PLoS One. 2009;4(11):e8011. PMC2776980, F6
Possible Homo sapiens genes, matched automatically to the figure's text: MST1, CCR7, RASSF5

Caption: In peripheral T cells, Mst1 is activated after TCR ligation, followed by FoxO1/3 activation, which is important for ROS regulation and survival of naïve T cells. Mst1 might also be activated by Rapl through TCR ligation during migration to lymphoid organs, resulting in LFA-1 clustering, as recently reported by others , . Arrow size indicates intensity of activation of its target.
